Organism: Homo sapiens
Source: miRTarBase
Content: experimentally tested microRNA to target interactions; genes are those of the organism named

Weak evidence from HITS-CLIP, PMID 19536157 (1):
- RNF115 (ring finger protein 115)

Weak evidence from HITS-CLIP, PMID 23313552 (1):
- SLC30A5 (solute carrier family 30 member 5)

Weak evidence from HITS-CLIP, PMID 23824327 (1):
POU2F2

Weak evidence from HITS-CLIP, PMID 27418678 (1):
EP300

Weak evidence from PAR-CLIP, PMID 20371350 (2):
- ORC4 (origin recognition complex subunit 4)
- SCOC (short coiled-coil protein)

Weak evidence from PAR-CLIP, PMID 21572407 (1):
- ADH4 (alcohol dehydrogenase 4 (class II), pi polypeptide)

Weak evidence from PAR-CLIP, PMID 22012620 (2):
NANOGNB, TAB1

Weak evidence from PAR-CLIP, PMID 23446348 (4):
MRPL17 MTRNR2L6 MTRNR2L9 ZNF85

Weak evidence from PAR-CLIP, PMID 23592263 (8):
TRPV2, RICTOR, KLHDC8B, MARCKSL1, NUFIP2, POTEG, POTEM, TNFAIP1

Weak evidence from PAR-CLIP, PMID 24398324 (3):
- MTRNR2L10 (MT-RNR2 like 10 (pseudogene))
- MTRNR2L3 (MT-RNR2 like 3 (pseudogene))
- MTRNR2L8 (MT-RNR2 like 8 (pseudogene))

Weak evidence from PAR-CLIP, PMID 26701625 (1):
CDKN1A

microRNA: hsa-miR-6841-5p
